Organism: Homo sapiens
Source: HGNC, functional category of intercellular communication
Parent category: ion channel

Members (4):
CATSPER1, CATSPER2, CATSPER3, CATSPER4

Category: catsper